DNA-PKcs upregulation drives multifaceted oncogenic pathways in cancer progression
Unlocking the Therapeutic Potential of DNA-PKcs in Cancer: Comprehensive Insights into Mechanisms and Clinical Applications. Tong Zheng, et al. Cancers (Basel). 2025 Sep;17(17). PMC12427243, F4

DNA-PKcs upregulation drives multifaceted oncogenic pathways in cancer progression. DNA-PKcs forms a complex with Ku70/Ku80 at double-strand breaks (DSBs), where it phosphorylates Thr2609/Ser2056 clusters to activate NHEJ repair. Through the TGF-β/Smad3 and PI3K/Akt/mTOR pathways, DNA-PKcs triggers epithelial–mesenchymal transition (EMT). It also phosphorylates Sp1, which promotes PRKDC mRNA expression. As non-coding RNA effects on PRKDC mRNA decrease, DNA-PKcs levels rise further, forming a positive feedback loop. This process activates glycolysis through enzymatic actions, supplying energy to cancer cells. Additionally, DNA-PKcs promotes vascular endothelial growth factor expression, supporting angiogenesis. High DNA-PKcs levels are also associated with PD-L1 overexpression, the combination of DNA-PKcs inhibitors with immunotherapy represents a promising therapeutic strategy

Automatic matches of the figure's words to Homo sapiens gene names (unchecked): SP1, PRKDC, SMAD3, MTOR
